Automatic matches of the figure's words to Homo sapiens gene names (unchecked): YWHAZ, ANP32A, XPO1, SET, NUP214, PRKCA

Caption: Elav1 pathway for mRNA stabilization. Entities are colored according to the expression scales when the HF/SD group is compared with the HF/RD group. The key elements in the pathway that are upregulated in HF/SL are shaded in yellowish-green tones, according to the expression scale. Yellowish tones indicate positive fold changes and bluish tones refer to negative fold-changes.
Paper: Programming Skeletal Muscle Metabolic Flexibility in Offspring of Male Rats in Response to Maternal Consumption of Slow Digesting Carbohydrates during Pregnancy. Rafael Salto, et al. Nutrients. 2020 Feb;12(2):528. PMC7071425, Figure 9
Pathway figure: Elav1 pathway for mRNA stabilization
